Ligand: Avp
Organism: Mus musculus
Protein name: Vasopressin-neurophysin 2-copeptin

Receptors in cell-cell communication lists:
- Avpr1a (Vasopressin V1a receptor): listed by Baccin 2020, Cain 2020, CellChatDB v2, CellTalkDB, ConnectomeDB2025, LIANA mouse consensus, NicheNet v1, OmniPath ligrecextra, Skelly 2018, Yuzwa 2016; AVP signalling; secreted signaling; KEGG: mmu04080; inferred from the human pair; stimulation; secreted ligand; curators' verdict: not expressed; PMID 32067962, 10519430, 10780976, 10866830, 12446593, 15084136, 1560825, 16158071, 8106369, 9264324, 9322919, 9334232, 9459574, 9864265, 9884074, 10858434
- Avpr1b (Vasopressin V1b receptor): listed by Baccin 2020, Cain 2020, CellChatDB v2, CellTalkDB, ConnectomeDB2025, LIANA mouse consensus, NicheNet v1, OmniPath ligrecextra, Skelly 2018, Yuzwa 2016; AVP signalling; secreted signaling; KEGG: mmu04080; inferred from the human pair; stimulation; secreted ligand; curators' verdict: not expressed; PMID 30677431, 18655872, 10519430, 10780976, 12446593, 15084136, 16158071, 7929452, 9264324, 9322919, 9459574, 9864265, 9884074, 10858434
- Avpr2 (Vasopressin V2 receptor): listed by Baccin 2020, Cain 2020, CellChatDB v2, CellTalkDB, ConnectomeDB2025, LIANA mouse consensus, NicheNet v1, OmniPath ligrecextra, Skelly 2018, Yuzwa 2016; AVP signalling; secreted signaling; KEGG: mmu04080; inferred from the human pair; stimulation; secreted ligand; curators' verdict: not expressed; PMID 23360744, 10519430, 10780976, 11012895, 12446593, 15084136, 16158071, 7774575, 9264324, 9322919, 9459574, 9864265, 9884074, 36054364, 11857925, 32360346, 33664408, 33742150, 34020960, 1560825, 10644689
- Oxtr (Oxytocin receptor): listed by Baccin 2020, Cain 2020, CellTalkDB, ConnectomeDB2025, LIANA mouse consensus, NicheNet v1, OmniPath ligrecextra, Skelly 2018, Yuzwa 2016; inferred from the human pair; stimulation; secreted ligand; curators' verdict: not expressed; PMID 20663860, 12446593, 15084136, 16158071, 8955347, 7774575, 7475979, 10519430, 7921229, 11337500, 10858434
- Adrb2 (Beta-2 adrenergic receptor): listed by LIANA mouse consensus, NicheNet v1, OmniPath ligrecextra; predicted; PMID 32196115
- Adrb3 (Beta-3 adrenergic receptor): listed by LIANA mouse consensus, NicheNet v1, OmniPath ligrecextra; predicted; PMID 32196115
- Gpr20 (G protein-coupled receptor 20): listed by LIANA mouse consensus, NicheNet v1, OmniPath ligrecextra; predicted; PMID 32196115
- Ldlr (Low-density lipoprotein receptor): listed by LIANA mouse consensus, NicheNet v1, OmniPath ligrecextra; predicted; PMID 32196115
- Pth1r (Parathyroid hormone/parathyroid hormone-related peptide receptor): listed by LIANA mouse consensus, NicheNet v1, OmniPath ligrecextra; predicted; PMID 32196115
- Ramp2 (Receptor activity-modifying protein 2): listed by LIANA mouse consensus, NicheNet v1, OmniPath ligrecextra; predicted; PMID 32196115
- Ramp3 (Receptor activity-modifying protein 3): listed by LIANA mouse consensus, NicheNet v1, OmniPath ligrecextra; predicted; PMID 32196115
- Tshr (Thyrotropin receptor): listed by LIANA mouse consensus, NicheNet v1, OmniPath ligrecextra; predicted; PMID 32196115
- Vipr1 (Vasoactive intestinal polypeptide receptor 1): listed by LIANA mouse consensus, NicheNet v1, OmniPath ligrecextra; predicted; PMID 32196115
- Adcyap1r1 (Pituitary adenylate cyclase-activating polypeptide type I receptor): listed by LIANA mouse consensus, NicheNet v1; predicted
- Gpr84 (G protein-coupled receptor 84): listed by LIANA mouse consensus, NicheNet v1; predicted
- Lrp2 (Low-density lipoprotein receptor-related protein 2): listed by LIANA mouse consensus, NicheNet v1; predicted
- A0A0R4J100: listed by OmniPath ligrecextra; PMID 32196115
- Adora2a (Adenosine receptor A2a): listed by NicheNet v1; predicted
- Adora2b (Adenosine receptor A2b): listed by NicheNet v1; predicted
- Adra1a (Alpha-1A adrenergic receptor): listed by NicheNet v1; predicted
- Adra1b (Alpha-1B adrenergic receptor): listed by NicheNet v1; predicted
- Adra1d (Alpha-1D adrenergic receptor): listed by NicheNet v1; predicted
- Adrb1 (Beta-1 adrenergic receptor): listed by NicheNet v1; predicted
- Agtr1a (Type-1 angiotensin II receptor A): listed by NicheNet v1; predicted
- Bdkrb1 (B1 bradykinin receptor): listed by NicheNet v1; predicted
- Bdkrb2 (B2 bradykinin receptor): listed by NicheNet v1; predicted
- Calcr (Calcitonin receptor): listed by NicheNet v1; predicted
- Calcrl (Calcitonin gene-related peptide type 1 receptor): listed by NicheNet v1; predicted
- Casr (Extracellular calcium-sensing receptor): listed by NicheNet v1; predicted
- Cckar (Cholecystokinin receptor type A): listed by NicheNet v1; predicted
- Cckbr (Gastrin/cholecystokinin type B receptor): listed by NicheNet v1; predicted
- Cd3d (T-cell surface glycoprotein CD3 delta chain): listed by NicheNet v1; predicted
- Cd3g (T-cell surface glycoprotein CD3 gamma chain): listed by NicheNet v1; predicted
- Cd4 (T-cell surface glycoprotein CD4): listed by NicheNet v1; predicted
- Cftr (Cystic fibrosis transmembrane conductance regulator): listed by NicheNet v1; predicted
- Chrm1 (Muscarinic acetylcholine receptor M1): listed by NicheNet v1; predicted
- Chrm2 (Muscarinic acetylcholine receptor M2): listed by NicheNet v1; predicted
- Chrm3 (Muscarinic acetylcholine receptor M3): listed by NicheNet v1; predicted
- Chrm5 (Muscarinic acetylcholine receptor M5): listed by NicheNet v1; predicted
- Crhr1 (Corticotropin-releasing hormone receptor 1): listed by NicheNet v1; predicted
- Crhr2 (Corticotropin-releasing hormone receptor 2): listed by NicheNet v1; predicted
- Cysltr1 (Cysteinyl leukotriene receptor 1): listed by NicheNet v1; predicted
- Cysltr2 (Cysteinyl leukotriene receptor 2): listed by NicheNet v1; predicted
- Dab2 (Disabled homolog 2): listed by NicheNet v1; predicted
- Drd1 (Dopamine receptor D1): listed by NicheNet v1; predicted
- Drd5 (Dopamine receptor D5): listed by NicheNet v1; predicted
- Ednra (Endothelin-1 receptor): listed by NicheNet v1; predicted
- Ednrb (Endothelin receptor type B): listed by NicheNet v1; predicted
- Egfr (Epidermal growth factor receptor): listed by NicheNet v1; predicted
- F2r (Proteinase-activated receptor 1): listed by NicheNet v1; predicted
- F2rl1 (Proteinase-activated receptor 2): listed by NicheNet v1; predicted
- F2rl2 (Proteinase-activated receptor 3): listed by NicheNet v1; predicted
- F2rl3 (Proteinase-activated receptor 4): listed by NicheNet v1; predicted
- Ffar1 (Free fatty acid receptor 1): listed by NicheNet v1; predicted
- Ffar2 (Free fatty acid receptor 2): listed by NicheNet v1; predicted
- Ffar3 (Free fatty acid receptor 3): listed by NicheNet v1; predicted
- Fpr2 (Formyl peptide receptor 2): listed by NicheNet v1; predicted
- Fshr (Follicle-stimulating hormone receptor): listed by NicheNet v1; predicted
- Fzd4 (Frizzled-4): listed by NicheNet v1; predicted
- Gcgr (Glucagon receptor): listed by NicheNet v1; predicted
- Ghrhr (Growth hormone-releasing hormone receptor): listed by NicheNet v1; predicted
- Ghsr (Growth hormone secretagogue receptor type 1): listed by NicheNet v1; predicted
- Gipr (Gastric inhibitory polypeptide receptor): listed by NicheNet v1; predicted
- Glp1r (Glucagon-like peptide 1 receptor): listed by NicheNet v1; predicted
- Glp2r (Glucagon-like peptide 2 receptor): listed by NicheNet v1; predicted
- Gnrhr (Gonadotropin-releasing hormone receptor): listed by NicheNet v1; predicted
- Gpbar1 (G protein-coupled bile acid receptor 1): listed by NicheNet v1; predicted
- Gpr132 (Probable G protein-coupled receptor 132): listed by NicheNet v1; predicted
- Gpr15 (G protein-coupled receptor 15): listed by NicheNet v1; predicted
- Gpr150 (Probable G protein-coupled receptor 150): listed by NicheNet v1; predicted
- Gpr17 (Uracil nucleotide/cysteinyl leukotriene receptor): listed by NicheNet v1; predicted
- Gpr176 (G protein-coupled receptor 176): listed by NicheNet v1; predicted
- Gpr25 (C-X-C chemokine receptor GPR25): listed by NicheNet v1; predicted
- Gpr27 (Probable G protein-coupled receptor 27): listed by NicheNet v1; predicted
- Gpr4 (G protein-coupled receptor 4): listed by NicheNet v1; predicted
- Gpr45 (Protein carrier GPR45): listed by NicheNet v1; predicted
- Gpr65 (G protein-coupled receptor 65): listed by NicheNet v1; predicted
- Gpr68 (G protein-coupled receptor 68): listed by NicheNet v1; predicted
- Gpr83 (G protein-coupled receptor 83): listed by NicheNet v1; predicted
- Gprc6a (G protein-coupled receptor family C group 6 member A): listed by NicheNet v1; predicted
- Grm1 (Metabotropic glutamate receptor 1): listed by NicheNet v1; predicted
- Grm5 (Metabotropic glutamate receptor 5): listed by NicheNet v1; predicted
- Grpr (Gastrin-releasing peptide receptor): listed by NicheNet v1; predicted
- Hcrtr1 (Orexin/Hypocretin receptor type 1): listed by NicheNet v1; predicted
- Hcrtr2 (Orexin receptor type 2): listed by NicheNet v1; predicted
- Hrh1 (Histamine H1 receptor): listed by NicheNet v1; predicted
- Hrh2 (Histamine H2 receptor): listed by NicheNet v1; predicted
- Htr2a (5-hydroxytryptamine receptor 2A): listed by NicheNet v1; predicted
- Htr2b (5-hydroxytryptamine receptor 2B): listed by NicheNet v1; predicted
- Htr2c (5-hydroxytryptamine receptor 2C): listed by NicheNet v1; predicted
- Htr4 (5-hydroxytryptamine receptor 4): listed by NicheNet v1; predicted
- Htr6 (5-hydroxytryptamine receptor 6): listed by NicheNet v1; predicted
- Htr7 (5-hydroxytryptamine receptor 7): listed by NicheNet v1; predicted
- Igf2r (Cation-independent mannose-6-phosphate receptor): listed by NicheNet v1; predicted
- Kiss1r (KiSS-1 receptor): listed by NicheNet v1; predicted
- Lhcgr (Lutropin-choriogonadotropic hormone receptor): listed by NicheNet v1; predicted
- Lpar1 (Lysophosphatidic acid receptor 1): listed by NicheNet v1; predicted
- Lpar2 (Lysophosphatidic acid receptor 2): listed by NicheNet v1; predicted
- Lpar3 (Lysophosphatidic acid receptor 3): listed by NicheNet v1; predicted
- Lpar4 (Lysophosphatidic acid receptor 4): listed by NicheNet v1; predicted
- Lpar5 (Lysophosphatidic acid receptor 5): listed by NicheNet v1; predicted
- Lpar6 (Lysophosphatidic acid receptor 6): listed by NicheNet v1; predicted
- Ltb4r1: listed by NicheNet v1; predicted
- Ltb4r2 (Leukotriene B4 receptor 2): listed by NicheNet v1; predicted
- M6pr (Cation-dependent mannose-6-phosphate receptor): listed by NicheNet v1; predicted
- Mc1r (Melanocyte-stimulating hormone receptor): listed by NicheNet v1; predicted
- Mc2r (Adrenocorticotropic hormone receptor): listed by NicheNet v1; predicted
- Mc3r (Melanocortin receptor 3): listed by NicheNet v1; predicted
- Mc4r (Melanocortin receptor 4): listed by NicheNet v1; predicted
- Mc5r (Melanocortin receptor 5): listed by NicheNet v1; predicted
- Mchr1 (Melanin-concentrating hormone receptor 1): listed by NicheNet v1; predicted
- Nmbr (Neuromedin-B receptor): listed by NicheNet v1; predicted
- Nmur1 (Neuromedin-U receptor 1): listed by NicheNet v1; predicted
- Nmur2 (Neuromedin-U receptor 2): listed by NicheNet v1; predicted
- Npffr1: listed by NicheNet v1; predicted
- Npffr2 (Neuropeptide FF receptor 2): listed by NicheNet v1; predicted
- Npsr1 (Neuropeptide S receptor): listed by NicheNet v1; predicted
- Ntsr1 (Neurotensin receptor type 1): listed by NicheNet v1; predicted
- Ntsr2 (Neurotensin receptor type 2): listed by NicheNet v1; predicted
- Opn4 (Melanopsin): listed by NicheNet v1; predicted
- P2ry1 (P2Y purinoceptor 1): listed by NicheNet v1; predicted
- P2ry10 (Putative P2Y purinoceptor 10): listed by NicheNet v1; predicted
- P2ry2 (P2Y purinoceptor 2): listed by NicheNet v1; predicted
- P2ry6 (P2Y purinoceptor 6): listed by NicheNet v1; predicted
- Prokr1 (Prokineticin receptor 1): listed by NicheNet v1; predicted
- Prokr2 (Prokineticin receptor 2): listed by NicheNet v1; predicted
- Ptafr (Platelet-activating factor receptor): listed by NicheNet v1; predicted
- Ptgdr (Prostaglandin D2 receptor): listed by NicheNet v1; predicted
- Ptger1 (Prostaglandin E2 receptor EP1 subtype): listed by NicheNet v1; predicted
- Ptger2 (Prostaglandin E2 receptor EP2 subtype): listed by NicheNet v1; predicted
- Ptger4 (Prostaglandin E2 receptor EP4 subtype): listed by NicheNet v1; predicted
- Ptgfr (Prostaglandin F2-alpha receptor): listed by NicheNet v1; predicted
- Ptgir (Prostacyclin receptor): listed by NicheNet v1; predicted
- Pth2r (Parathyroid hormone 2 receptor): listed by NicheNet v1; predicted
- Qrfpr (Pyroglutamylated RF-amide peptide receptor): listed by NicheNet v1; predicted
- Ramp1 (Receptor activity-modifying protein 1): listed by NicheNet v1; predicted
- Rxfp1 (Relaxin receptor 1): listed by NicheNet v1; predicted
- Rxfp2 (Relaxin receptor 2): listed by NicheNet v1; predicted
- Scarb2 (Lysosome membrane protein 2): listed by NicheNet v1; predicted
- Sctr (Secretin receptor): listed by NicheNet v1; predicted
- Taar1 (Trace amine-associated receptor 1): listed by NicheNet v1; predicted
- Tacr1 (Substance-P receptor): listed by NicheNet v1; predicted
- Tacr2 (Substance-K receptor): listed by NicheNet v1; predicted
- Tacr3 (Neuromedin-K receptor): listed by NicheNet v1; predicted
- Tbxa2r (Thromboxane A2 receptor): listed by NicheNet v1; predicted
- Tfrc (Transferrin receptor protein 1): listed by NicheNet v1; predicted
- Trhr (Thyrotropin-releasing hormone receptor): listed by NicheNet v1; predicted
- Uts2r (Urotensin-2 receptor): listed by NicheNet v1; predicted
- Vipr2 (Vasoactive intestinal polypeptide receptor 2): listed by NicheNet v1; predicted
- Xcr1 (Chemokine XC receptor 1): listed by NicheNet v1; predicted